peptide-tryptophan:oxygen 2,3-oxidoreductase (decyclizing)
KEGG reaction R04032

Equation:
Peptide tryptophan + Oxygen <=> Peptide formylkynurenine

Compounds:
- Oxygen (C00007, O2)
- Peptide tryptophan (C02732, C12H11N3O2R2)
- Peptide formylkynurenine (C03529, C12H11N3O4R2)

Substrate-product pairs:
- Peptide tryptophan / Peptide formylkynurenine (RC00356)

Enzymes:
- peptide-tryptophan 2,3-dioxygenase (EC 1.13.11.26)
